Reactions with no subsystem in Burkholderia cenocepacia (part 3 of 5)
Subsystem of Fang2011 - Genome-scale metabolic network of Burkholderia cenocepacia (iKF1028) (BioModels MODEL1507180051), a genome-scale metabolic model of Burkholderia cenocepacia. It holds 755 reactions.

- H2O + UDP-3-O-(3-hydroxytetradecanoyl)-N-acetylglucosamine → Acetate + UDP-3-O-(3-hydroxytetradecanoyl)-D-glucosamine in the cytosol. UDP-3-O-(3-hydroxytetradecanoyl)-N-acetylglucosamine + H2O >=<UDP-3-O-(3-hydroxytetradecanoyl)-D-glucosamine + Acetate, no gene assigned.
- UDP-3-O-(3-hydroxytetradecanoyl)-D-glucosamine + R-3-hydroxy-hexadecanoyl-ACP → H+ + UDP-2,3-bis(3-hydroxytetradecanoyl)glucosamine + ACP in the cytosol. U23GAAT, no gene assigned.
- UDP-2,3-bis(3-hydroxytetradecanoyl)glucosamine + 2,3-Bis(3-hydroxytetradecanoyl)-beta-D-glucosaminyl 1-phosphate → UDP + H+ + Lipid A disaccharide in the cytosol. UDP-2,3-bis(3-hydroxytetradecanoyl)-beta-D-glucosamine:2,3-bis-(3-hydroxytetradecanoyl)-beta-D-glucosaminyl-1-phosphate, no gene assigned.
- ATP + Lipid A disaccharide → ADP + H+ + Lipid IV(A) in the cytosol. Tetraacyldisaccharide 4'kinase, no gene assigned.
- CMP-3-deoxy-D-manno-octulosonate + Lipid IV(A) → CMP + H+ + 3-Deoxy-D-manno-octulosonyl-lipid IV(A) in the cytosol. 3-deoxy-D-manno-octulosonic acid transferase, no gene assigned.
- CMP-3-deoxy-D-manno-octulosonate + 3-Deoxy-D-manno-octulosonyl-lipid IV(A) → CMP + H+ + KDO2-lipid IV(A) in the cytosol. 3-deoxy-D-manno-octulosonic acid transferase, no gene assigned.
- H2O + UDP-2,3-bis(3-hydroxytetradecanoyl)glucosamine → 2 H+ + UMP + 2,3-Bis(3-hydroxytetradecanoyl)-beta-D-glucosaminyl 1-phosphate in the cytosol. UDP-2,3-bis(3-hydroxytetradecanoyl)glucosamine diphosphatase, no gene assigned.
- NADPH + UDP-N-acetyl-D-glucosamine + H+ → H2O + NADP+ + UDP-D-Quinovosamine in the cytosol. UDP-D-GlcNAc --< UDP-D-QuiNAc, no gene assigned.
- H2O + Acetyl-CoA + 3-Methyl-2-oxobutanoate → CoA + H+ + 2-Isopropylmalate in the cytosol. 3-Carboxy-3-hydroxy-4-methylpentanoate3-methyl-2-oxobutanoate-lyase (CoA-acetylating) (R), no gene assigned.
- 2-Isopropylmalate ⇌ H2O + 2-Isopropylmaleate in the cytosol. 2-Isopropylmalate hydro-lyase, no gene assigned.
- 3-Isopropylmalate ⇌ H2O + 2-Isopropylmaleate in the cytosol. 3-Isopropylmalate hydro-lyase, no gene assigned.
- H2O + Acetyl-CoA + Glyoxylate → CoA + H+ + (S)-Malate in the cytosol. L-Malate glyoxylate-lyase (CoA-acetylating) (R), no gene assigned.
- NAD+ + (S)-Malate ⇌ NADH + Oxaloacetate + H+ in the cytosol. (S)-Malate:NAD+ oxidoreductase, no gene assigned.
- D-Aspartate + D-4-Hydroxy-2-oxoglutarate ⇌ Oxaloacetate + 2 H+ + L-erythro-4-Hydroxyglutamate in the cytosol. D-Aspartate:2-oxoglutarate aminotransferase, no gene assigned.
- Orthophosphate + Oxaloacetate + H+ ⇌ H2O + CO2 + Phosphoenolpyruvate in the cytosol. Orthophosphate:oxaloacetate carboxyl-lyase (phosphorylating), no gene assigned.
- 2-Phospho-D-glycerate ⇌ H2O + Phosphoenolpyruvate in the cytosol. 2-Phospho-D-glucerate hydro-lyase, no gene assigned.
- ADP + Phosphoenolpyruvate + H+ → ATP + Pyruvate in the cytosol. ATP:pyruvate O2-phosphotransferase (R), no gene assigned.
- Pyruvate + H+ + D-Glyceraldehyde 3-phosphate → CO2 + 1-Deoxy-D-xylulose 5-phosphate in the cytosol. 1-Deoxy-D-xylulose-5-phosphate pyruvate-lyase (carboxylating), no gene assigned.
- NADPH + H+ + 1-Deoxy-D-xylulose 5-phosphate → NADP+ + 2-C-Methyl-D-erythritol 4-phosphate in the cytosol. 1-Deoxy-D-xylulose-5-phosphate isomeroreductase (R), no gene assigned.
- CTP + H+ + 2-C-Methyl-D-erythritol 4-phosphate → Diphosphate + 4-(Cytidine 5'-diphospho)-2-C-methyl-D-erythritol in the cytosol. CTP: 2-C-Methyl-D-erythritol 4-phosphate cytidylyltransferase, no gene assigned.
- ATP + 4-(Cytidine 5'-diphospho)-2-C-methyl-D-erythritol → ADP + H+ + 2-Phospho-4-(cytidine 5'-diphospho)-2-C-methyl-D-erythritol in the cytosol. ATP: 4-(Cytidine 5'-diphospho)-2-C-methyl-D-erythritol2-phosphotransferase, no gene assigned.
- 2-Phospho-4-(cytidine 5'-diphospho)-2-C-methyl-D-erythritol → CMP + 2-C-Methyl-D-erythritol 2,4-cyclodiphosphate in the cytosol. 2-Phospho-4-(cytidine 5'-diphospho)-2-C-methyl-D-erythritolCMP-lyase (cyclizing), no gene assigned.
- H+ + 2-C-Methyl-D-erythritol 2,4-cyclodiphosphate → H2O + 1-Hydroxy-2-methyl-2-butenyl 4-diphosphate in the cytosol. 2-C-Methyl-D-erythritol 2,4-cyclodiphosphate + 2 H+ >=<1-Hydroxy-2-methyl-2-butenyl 4-diphosphate + H2O, no gene assigned.
- NADH + H+ + 1-Hydroxy-2-methyl-2-butenyl 4-diphosphate → H2O + NAD+ + Dimethylallyl diphosphate in the cytosol. 1-hydroxy-2-methyl-2-(E)-butenyl 4-diphosphate reductase (dmpp), no gene assigned.
- Isopentenyl diphosphate + Dimethylallyl diphosphate → Diphosphate + Geranyl diphosphate in the cytosol. Dimethylallyl-diphosphate:isopentenyl-diphosphatedimethylallyltranstransferase, no gene assigned.
- Isopentenyl diphosphate + Geranyl diphosphate → Diphosphate + trans,trans-Farnesyl diphosphate in the cytosol. Geranyl-diphosphate:isopentenyl-diphosphate geranyltrans-transferase, no gene assigned.
- 5 Isopentenyl diphosphate + trans,trans-Farnesyl diphosphate → 5 Diphosphate + all-trans-Octaprenyl diphosphate in the cytosol. Octaprenyl pyrophosphate synthase, no gene assigned.
- 4-Hydroxybenzoate + all-trans-Octaprenyl diphosphate → Diphosphate + 3-Octaprenyl-4-hydroxybenzoate in the cytosol. all-trans-octaprenyl-diphosphate:4-hydroxybenzoate 3-octaprenyltransferase, no gene assigned.
- H+ + 3-Octaprenyl-4-hydroxybenzoate → CO2 + 2-Octaprenylphenol in the cytosol. 3-Octaprenyl-4-hydroxybenzoate >=< 2-Octaprenylphenol + CO2, no gene assigned.
- Oxygen + 2 2-Octaprenylphenol → 2 2-Octaprenyl-6-hydroxyphenol in the cytosol. 2-Octaprenylphenol hydroxylase, no gene assigned.
- S-Adenosyl-L-methionine + 2-Octaprenyl-6-hydroxyphenol → S-Adenosyl-L-homocysteine + H+ + 2-Octaprenyl-6-methoxyphenol in the cytosol. 2-Octaprenyl-6-hydroxyphenol + S-Adenosyl-L-methionine >=<2-Octaprenyl-6-methoxyphenol + S-Adenosyl-L-homocysteine, no gene assigned.
- NADPH + Oxygen + H+ + 2-Octaprenyl-6-methoxyphenol → H2O + NADP+ + 2-Octaprenyl-6-methoxy-1,4-benzoquinone in the cytosol. 2-octaprenyl-6-methoxyphenol hydroxylase, no gene assigned.
- S-Adenosyl-L-methionine + 2-Octaprenyl-6-methoxy-1,4-benzoquinone → S-Adenosyl-L-homocysteine + H+ + 2-Octaprenyl-3-methyl-6-methoxy-1,4-benzoquinone in the cytosol. IR02607, no gene assigned.
- NADPH + Oxygen + H+ + 2-Octaprenyl-3-methyl-6-methoxy-1,4-benzoquinone → H2O + NADP+ + 2-Octaprenyl-3-methyl-5-hydroxy-6-methoxy-1,4-benzoquinone in the cytosol. 2-Octaprenyl-3-methyl-6-methoxy-1,4-benzoquinone ,NADPH2:oxygenoxidoreductase, no gene assigned.
- S-Adenosyl-L-methionine + 2-Octaprenyl-3-methyl-5-hydroxy-6-methoxy-1,4-benzoquinone → S-Adenosyl-L-homocysteine + Ubiquinone-8 in the cytosol. 2-Octaprenyl-3-methyl-5-hydroxy-6-methoxy-1,4-benzoquinone + S-Adenosyl-L-methionine >=< Ubiquinone-8 + S-Adenosyl-L-homocysteine, no gene assigned.
- NADH + H+ + 1-Hydroxy-2-methyl-2-butenyl 4-diphosphate → H2O + NAD+ + Isopentenyl diphosphate in the cytosol. 1-Hydroxy-2-methyl-2-butenyl 4-diphosphate + 2 H+ >=<Isopentenyl diphosphate + H2O, no gene assigned.
- Isopentenyl diphosphate + all-trans-Hexaprenyl diphosphate → Diphosphate + all-trans-Heptaprenyl diphosphate in the cytosol. all-trans-Hexaprenyl diphosphate + Isopentenyl diphosphate >=<all-trans-Heptaprenyl diphosphate + Pyrophosphate, no gene assigned.
- Isopentenyl diphosphate + all-trans-Pentaprenyl diphosphate → Diphosphate + all-trans-Hexaprenyl diphosphate in the cytosol. all-trans-Pentaprenyl diphosphate + Isopentenyl diphosphate >=<all-trans-Hexaprenyl diphosphate + Pyrophosphate, no gene assigned.
- 7 Isopentenyl diphosphate + trans,trans,cis-Geranylgeranyl diphosphate → 7 Diphosphate + di-trans,poly-cis-Undecaprenyl diphosphate in the cytosol. di-trans,poly-cis-Decaprenyl-diphosphate:isopentenyl-diphosphateundecaprenylcistransferase, no gene assigned.
- NAD+ + O-Phospho-4-hydroxy-L-threonine + 1-Deoxy-D-xylulose 5-phosphate → 2 H2O + NADH + Orthophosphate + CO2 + H+ + Pyridoxine phosphate in the cytosol. Pyridoxine 5'-phosphate synthase, no gene assigned.
- Oxygen + Pyridoxine phosphate → Pyridoxal phosphate + H2O2 in the cytosol. Pyridoxine 5-phosphate:oxygen oxidoreductase (deaminating), no gene assigned.
- H2O + Pyruvate + Ubiquinone-8 → CO2 + Acetate + Ubiquinol-8 in the cytosol. pyruvate oxidase, no gene assigned.
- NADH + NH3 + Pyruvate + H+ → H2O + NAD+ + L-Alanine in the cytosol. L-Alanine:NAD+ oxidoreductase (deaminating) (R), no gene assigned.
- L-Alanine ⇌ D-Alanine in the cytosol. L-Alanine racemase, no gene assigned.
- ATP + 2 D-Alanine ⇌ ADP + Orthophosphate + H+ + D-Alanyl-D-alanine in the cytosol. D-alanine-D-alanine ligase, no gene assigned.
- L-Alanine + 2-Oxobutanoate + Glycolaldehyde → Pyridoxine in the cytosol. Glycolaldehyde >=< Pyridoxine, no gene assigned.
- ATP + Pyridoxine → ADP + H+ + Pyridoxine phosphate in the cytosol. ATP:pyridoxal 5'-phosphotransferase, no gene assigned.
- L-Alanine + H+ + 6-Carboxyhexanoyl-CoA → CoA + CO2 + 8-Amino-7-oxononanoate in the cytosol. 6-Carboxyhexanoyl-CoA:L-alanine C-carboxyhexanoyltransferase(decarboxylating), no gene assigned.
- S-Adenosyl-L-methionine + 8-Amino-7-oxononanoate → 7,8-Diaminononanoate + S-Adenosyl-4-methylthio-2-oxobutanoate in the cytosol. S-Adenosyl-L-methionine:8-amino-7-oxononanoate aminotransferase, no gene assigned.
- ATP + CO2 + 7,8-Diaminononanoate → ADP + Orthophosphate + 3 H+ + Dethiobiotin in the cytosol. 7,8-Diaminononanoate:carbon-dioxide cyclo-ligase, no gene assigned.
- Sulfur + Dethiobiotin → 2 H+ + Biotin in the cytosol. Dethiobiotin:sulfur sulfurtransferase, no gene assigned.
- ATP + H+ + Biotin → Diphosphate + Biotinyl-5'-AMP in the cytosol. Biotin:CoA ligase (AMP-forming), no gene assigned.
- L-Alanine + 3-Oxopropanoate → Pyruvate + beta-Alanine in the cytosol. L-Alanine:3-oxopropanoate aminotransferase, no gene assigned.
- ATP + beta-Alanine + (R)-Pantoate → Diphosphate + AMP + H+ + Pantothenate in the cytosol. (R)-Pantoate:beta-alanine ligase (AMP-forming), no gene assigned.
- ATP + Pantothenate → ADP + H+ + D-4'-Phosphopantothenate in the cytosol. ATP:pantothenate 4'-phosphotransferase, no gene assigned.
- Phosphoenolpyruvate + H+ + dADP → Pyruvate + dATP in the cytosol. dATP:pyruvate O2-phosphotransferase (R), no gene assigned.
- ATP + dADP ⇌ ADP + dATP in the cytosol. ATP:nucleoside-diphosphate phosphatransferase, no gene assigned.
- Phosphoenolpyruvate + H+ + dGDP → Pyruvate + dGTP in the cytosol. dATP:pyruvate O2-phosphotransferase (R), no gene assigned.
- ATP + dGDP ⇌ ADP + dGTP in the cytosol. ATP:nucleoside-diphosphate phosphatransferase, no gene assigned.
- H2O + 4 H+ + dGTP → Deoxyguanosine + Triphosphate in the cytosol. dGTP triphosphohydrolase, no gene assigned.
- H2O + Phosphoenolpyruvate + D-Arabinose 5-phosphate → Orthophosphate + 3-Deoxy-D-manno-octulosonate 8-phosphate in the cytosol. 2-Dehydro-3-deoxy-D-octonate-8-phosphateD-arabinose-5-phosphate-lyase (pyruvate-phosphorylating) (R), no gene assigned.
- H2O + 3-Deoxy-D-manno-octulosonate 8-phosphate → Orthophosphate + 3-Deoxy-D-manno-octulosonate in the cytosol. 3-Deoxy-D-manno-octulosonate-8-phosphate 8-phosphohydrolase, no gene assigned.
- CTP + 3-Deoxy-D-manno-octulosonate → Diphosphate + CMP-3-deoxy-D-manno-octulosonate in the cytosol. CTP:3-deoxy-D-manno-octulosonate cytidylyltransferase, no gene assigned.
- Oxaloacetate + GTP → CO2 + GDP + Phosphoenolpyruvate in the cytosol. GTP:oxaloacetate carboxy-lyase (transphosphorylating), no gene assigned.
- NADH + H+ + L-erythro-4-Hydroxyglutamate → H2O + NAD+ + L-4-Hydroxyglutamate semialdehyde in the cytosol. L-erythro-4-Hydroxyglutamate:NAD+ oxidoreductase, no gene assigned.
- (S)-Malate + Ubiquinone-8 → Oxaloacetate + Ubiquinol-8 in the cytosol. Malate dehydrogenase (ubiquinone 8 as acceptor), no gene assigned.
- L-Homocysteine + 5-Methyltetrahydrofolate → L-Methionine + Tetrahydrofolate in the cytosol. 5-Methyltetrahydrofolate:L-homocysteine S-methyltransferase, no gene assigned.
- Methanethiol + O-Acetyl-L-homoserine → Acetate + L-Methionine + H+ in the cytosol. O-Acetyl-L-homoserine acetate-lyase (adding methanethiol), no gene assigned.
- Ethanolamine ⇌ NH3 + H+ + Acetaldehyde in the cytosol. Ethanolamine ammonia-lyase, no gene assigned.
- 2-Deoxy-D-ribose 5-phosphate ⇌ Acetaldehyde + D-Glyceraldehyde 3-phosphate in the cytosol. 2-Deoxy-D-ribose-5-phosphate acetaldehyde-lyase, no gene assigned.
- D-Glyceraldehyde 3-phosphate + Indole ⇌ Indoleglycerol phosphate in the cytosol. Indole hydro-lyase (adding indoleglycerol-phosphate), no gene assigned.
- NAD+ + Orthophosphate + D-Glyceraldehyde 3-phosphate ⇌ NADH + H+ + 1,3-Bisphospho-D-glycerate in the cytosol. D-Glyceraldehyde-3-phosphate:NAD+ oxidoreductase(phosphorylating), no gene assigned.
- ATP + 3-Phospho-D-glycerate ⇌ ADP + 1,3-Bisphospho-D-glycerate in the cytosol. ATP:3-phospho-D-glycerate 1-phosphotransferase, no gene assigned.
- H2O + Oxygen + Aminoacetone ⇌ NH3 + H2O2 + Methylglyoxal in the cytosol. Aminoacetone:oxygen oxidoreductase(deaminating)(flavin-containing), no gene assigned.
- L-Glutamine + Chorismate → Pyruvate + L-Glutamate + H+ + Anthranilate in the cytosol. Chorismate pyruvate-lyase (amino-accepting), no gene assigned.
- L-Glutamine + Chorismate → L-Glutamate + 4-amino-4-deoxychorismate in the cytosol. Chorismate:L-glutamine amido-ligase, no gene assigned.
- 4-amino-4-deoxychorismate → Pyruvate + H+ + 4-Aminobenzoate in the cytosol. 4-amino-4-deoxychorismate pyruvate-lyase, no gene assigned.
- 4-Aminobenzoate + 2-Amino-4-hydroxy-6-hydroxymethyl-7,8-dihydropteridine → H2O + Dihydropteroate in the cytosol. 2-Amino-4-hydroxy-6-hydroxymethyl-7,8-dihydropteridine:4-aminobenzoate2-amino-4-hydroxydihydropteridine-6-methenyltransferase, no gene assigned.
- 4-Aminobenzoate + 2-Amino-7,8-dihydro-4-hydroxy-6-(diphosphooxymethyl)pteridine → Diphosphate + Dihydropteroate in the cytosol. 2-Amino-4-hydroxy-6-hydroxymethyl-7,8-dihydropteridine-diphosphate:4-aminobenzoate2-amino-4-hydroxydihydropteridine-6-methenyltransferase, no gene assigned.
- Chorismate → Prephenate in the cytosol. Chorismate pyruvatemutase, no gene assigned.
- L-Aspartate + H+ + Prephenate → Oxaloacetate + L-Arogenate in the cytosol. L-Aspartate:2-oxoglutarate aminotransferase (R), no gene assigned.
- L-Arogenate → H2O + CO2 + L-Phenylalanine in the cytosol. L-Arogenate hydro-lyase (decarboxylating), no gene assigned.
- Oxygen + L-Phenylalanine + Tetrahydrobiopterin → H2O + L-Tyrosine + Dihydrobiopterin in the cytosol. L-Phenylalanine,tetrahydrobiopterin:oxygen oxidoreductase(4-hydroxylating), no gene assigned.
- NADH + H+ + Dihydrobiopterin → NAD+ + Tetrahydrobiopterin in the cytosol. NADH:6,7-dihydropteridine oxidoreductase, no gene assigned.
- H+ + Prephenate → H2O + CO2 + Phenylpyruvate in the cytosol. Prephenate hydro-lyase (decarboxylating), no gene assigned.
- H2O + ATP + L-Glutamine + 5'-Phosphoribosyl-N-formylglycinamide → ADP + Orthophosphate + L-Glutamate + H+ + 2-(Formamido)-N1-(5'-phosphoribosyl)acetamidine in the cytosol. 5'-Phosphoribosylformylglycinamide:L-glutamine amido-ligase(ADP-forming), no gene assigned.
- ATP + 2-(Formamido)-N1-(5'-phosphoribosyl)acetamidine → ADP + Orthophosphate + 2 H+ + Aminoimidazole ribotide in the cytosol. 2-(Formamido)-N1-(5-phosphoribosyl)acetamidine cyclo-ligase(ADP-forming), no gene assigned.
- ATP + HCO3- + Aminoimidazole ribotide → ADP + Orthophosphate + 5-Carboxyamino-1-(5-phospho-D-ribosyl)imidazole in the cytosol. 5-amino-1-(5-phospho-D-ribosyl)imidazole:carbon-dioxide ligase (ADP-forming), no gene assigned.
- 5-Carboxyamino-1-(5-phospho-D-ribosyl)imidazole ⇌ 1-(5-Phospho-D-ribosyl)-5-amino-4-imidazolecarboxylate in the cytosol. 5-carboxyamino-1-(5-phospho-D-ribosyl)imidazole carboxymutase, no gene assigned.
- ATP + L-Aspartate + 1-(5-Phospho-D-ribosyl)-5-amino-4-imidazolecarboxylate ⇌ ADP + Orthophosphate + H+ + 1-(5'-Phosphoribosyl)-5-amino-4-(N-succinocarboxamide)-imidazole in the cytosol. 1-(5-Phosphoribosyl)-5-amino-4-carboxyimidazole:L-aspartate ligase(ADP-forming), no gene assigned.
- H+ + 1-(5-Phospho-D-ribosyl)-5-amino-4-imidazolecarboxylate → CO2 + Aminoimidazole ribotide in the cytosol. 1-(5-Phospho-D-ribosyl)-5-amino-4-imidazolecarboxylate carboxy-lyase, no gene assigned.
- H2O + ATP + L-Glutamine + Xanthosine 5'-phosphate → Diphosphate + AMP + L-Glutamate + 2 H+ + GMP in the cytosol. Xanthosine-5'-phosphate:L-glutamine amido-ligase (AMP-forming), no gene assigned.
- ATP + GMP ⇌ ADP + GDP in the cytosol. ATP:(d)GMP phosphotransferase, no gene assigned.
- H+ + GMP + Cobamide coenzyme → alpha-Ribazole + Adenosine-GDP-cobinamide in the cytosol. Cobamide coenzyme + GMP >=< Adenosine-GDP-cobinamide +alpha-Ribazole, no gene assigned.
- H2O + GMP → Orthophosphate + Guanosine in the cytosol. Guanosine 5'-monophosphate phosphohydrolase, no gene assigned.
- H2O + Guanosine → D-Ribose + Guanine in the cytosol. Guanosine ribohydrolase, no gene assigned.
- ATP + D-Ribose → ADP + H+ + D-Ribose 5-phosphate in the cytosol. ATP:D-ribose 5-phosphotransferase, no gene assigned.
- H2O + 2 ATP + L-Glutamine + HCO3- → 2 ADP + Orthophosphate + L-Glutamate + 2 H+ + Carbamoyl phosphate in the cytosol. Carbon-dioxide:L-glutamine amido-ligase (ADP-forming,carbamate-phosphorylating), no gene assigned.
- L-Ornithine + Carbamoyl phosphate ⇌ Orthophosphate + H+ + L-Citrulline in the cytosol. Carbamoyl-phosphate:L-ornithine carbamoyltransferase, no gene assigned.
- ATP + L-Aspartate + L-Citrulline → Diphosphate + AMP + H+ + N-(L-Arginino)succinate in the cytosol. L-Citrulline:L-aspartate ligase (AMP-forming), no gene assigned.
- N-(L-Arginino)succinate → L-Arginine + Fumarate in the cytosol. N-(L-Argininosuccinate) arginie-lyase, no gene assigned.
- L-Arginine + H+ → CO2 + Agmatine in the cytosol. L-Arginine carboxy-lyase, no gene assigned.
- H2O + Agmatine → Urea + Putrescine in the cytosol. Agmatine amidinohydrolase, no gene assigned.
- H2O + Urea → CO2 + 2 NH3 in the cytosol. Urea amidohydrolase, no gene assigned.
- L-Aspartate + Carbamoyl phosphate → Orthophosphate + H+ + N-Carbamoyl-L-aspartate in the cytosol. Carbamoyl-phosphate:L-aspartate carbamoyltransferase, no gene assigned.
- H2O + (S)-Dihydroorotate ⇌ H+ + N-Carbamoyl-L-aspartate in the cytosol. (S)-Dihydroorotate amidohydrolase, no gene assigned.
- 4 ATP + 4 L-Glutamine + Adenosyl cobyrinate a,c diamide → 4 ADP + 4 Orthophosphate + 4 L-Glutamate + Adenosyl cobyrinate hexaamide in the cytosol. Adenosyl cobyrinate a,c diamide + 4 L-Glutamine + 4 ATP >=<Adenosyl cobyrinate hexaamide + 4 L-Glutamate + 4 Orthophosphate +4 ADP, no gene assigned.
- ATP + D-1-Aminopropan-2-ol O-phosphate + Adenosyl cobyrinate hexaamide → ADP + Orthophosphate + 4 H+ + Adenosyl cobinamide phosphate in the cytosol. adenosylcobinamide-phosphate synthase, no gene assigned.
- GTP + H+ + Adenosyl cobinamide phosphate → Diphosphate + Adenosine-GDP-cobinamide in the cytosol. Adenosyl cobinamide phosphate + GTP >=< Adenosine-GDP-cobinamide +Pyrophosphate, no gene assigned.
- H2O + ATP + L-Glutamine + UTP → ADP + Orthophosphate + L-Glutamate + CTP + 2 H+ in the cytosol. UTP:ammonia ligase(ADP-forming), no gene assigned.
- ATP + CDP ⇌ ADP + CTP in the cytosol. ATP:nucleoside-diphosphate phosphatransferase, no gene assigned.
- 50 CTP + 50 H+ + phosphatidate (E.coli) ** ⇌ 50 Diphosphate + CDPdiacylglycerol (E coli) ** in the cytosol. CDP-Diacylglycerol synthetase (Ecoli), no gene assigned.
- 50 glyc3p + CDPdiacylglycerol (E coli) ** ⇌ 50 CMP + 50 H+ + Phosphatidylglycerophosphate (Ecoli) ** in the cytosol. Phosphatidylglycerol synthase (Ecoli), no gene assigned.
- 50 H2O + Phosphatidylglycerophosphate (Ecoli) ** → 50 Orthophosphate + Phospatidylglycerol (Ecoli) ** in the cytosol. Phosphatidylglycerol phosphate phosphatase (Ecoli), no gene assigned.
- 50 L-Serine + CDPdiacylglycerol (E coli) ** ⇌ 50 CMP + 50 H+ + phosphatidylserine (Ecoli) ** in the cytosol. Phosphatidylserine synthase (Ecoli), no gene assigned.
- 50 H+ + phosphatidylserine (Ecoli) ** → 50 CO2 + Phosphatidylethanolamine (Ecoli) ** in the cytosol. Phosphatidylserine decarboxylase (Ecoli), no gene assigned.
- 50 CMP + 50 H+ + Phosphatidylethanolamine (Ecoli) ** → 50 CDPethanolamine + 1,2-Diacylglycerol (E.coli) ** in the cytosol. ethanolamine phosphotransferase, no gene assigned.
- 50 ATP + 1,2-Diacylglycerol (E.coli) ** → 50 ADP + 50 H+ + phosphatidate (E.coli) ** in the cytosol. DAGK_EC, no gene assigned.
- CTP + H+ + pa170 → Diphosphate + CDP-1,2-diheptadecanoylglycerol in the cytosol. CDP-diacylglycerol synthetase (n-C17:0), no gene assigned.
- L-Serine + CDP-1,2-diheptadecanoylglycerol → CMP + H+ + ps170 in the cytosol. Phosphatidylserine syntase (n-C17:0), no gene assigned.
- H+ + ps170 → CO2 + pe170 in the cytosol. Phosphatidylserine decarboxylase (n-C17:0), no gene assigned.
- CTP + H+ + pa181 → Diphosphate + cdpdodec11eg in the cytosol. CDP-diacylglycerol synthetase (n-C18:1), no gene assigned.
- glyc3p + cdpdodec11eg → CMP + H+ + pgp181 in the cytosol. Phosphatidylglycerol synthase (n-C18:1), no gene assigned.
- H2O + pgp181 → Orthophosphate + pg181 in the cytosol. phosphatidylglycerol phosphate phosphatase (n-C18:1), no gene assigned.
- L-Serine + cdpdodec11eg → CMP + H+ + ps181 in the cytosol. Phosphatidylserine syntase (n-C18:1), no gene assigned.
- H+ + ps181 → CO2 + pe181 in the cytosol. Phosphatidylserine decarboxylase (n-C18:1), no gene assigned.
- CTP + H+ + pa180181 → Diphosphate + CDP-pa180181 in the cytosol. CDP-diacylglycerol synthetase (n-C18:0 18:1), no gene assigned.
- L-Serine + CDP-pa180181 → CMP + H+ + ps180181 in the cytosol. Phosphatidylserine syntase (n-C18:0 18:1), no gene assigned.
- H+ + ps180181 → CO2 + pe180181 in the cytosol. Phosphatidylserine decarboxylase (n-C18:0 18:1), no gene assigned.
- S-Adenosyl-L-methionine + pe180181 → H+ + pe190cyc in the cytosol. PE190cyc, no gene assigned.
- glyc3p + CDP-pa180181 → CMP + H+ + pgp180181 in the cytosol. Phosphatidylglycerol synthase (n-C18:0 18:1), no gene assigned.
- H2O + pgp180181 → Orthophosphate + pg180181 in the cytosol. phosphatidylglycerol phosphate phosphatase (n-C18:0 18:1), no gene assigned.
- 2 pg180181 → Glycerol + clpn180181 in the cytosol. cardiolipin synthase (n-C18:0 18:1), no gene assigned.
- 2 pg160 ⇌ Glycerol + clpn160 in the cytosol. cardiolipin synthase (n-C16:0), no gene assigned.
- ATP + Glycerol → ADP + H+ + glyc3p in the cytosol. ATP:glycerol 3-phosphotransferase, no gene assigned.
- glyc3p + Ubiquinone-8 → Dihydroxyacetone phosphate + Ubiquinol-8 in the cytosol. G3PD5, no gene assigned.
- FAD + glyc3p → Dihydroxyacetone phosphate + FADH2 in the cytosol. sn-Glycerol-3-phosphate:(acceptor) 2-oxidoreductase, no gene assigned.
- glyc3p + CDP-1,2-dihexadec-9-enoylglycerol → CMP + H+ + pgp161 in the cytosol. Phosphatidylglycerol synthase (n-C16:1), no gene assigned.
- H2O + pgp161 → Orthophosphate + pg161 in the cytosol. phosphatidylglycerol phosphate phosphatase (n-C16:1), no gene assigned.
- glyc3p + palmACP → ACP + 1hdecg3p in the cytosol. glycerol-3-phosphate acyltransferase (C16:0), no gene assigned.
- palmACP + 1hdecg3p → ACP + pa160 in the cytosol. 1-hexadecanoyl-sn-glycerol 3-phosphate O-acyltransferase (n-C16:0), no gene assigned.
- CTP + H+ + pa160 → Diphosphate + CDP-1,2-dihexadecanoylglycerol in the cytosol. CDP-diacylglycerol synthetase (n-C16:0), no gene assigned.
- L-Serine + CDP-1,2-dihexadecanoylglycerol → CMP + H+ + ps160 in the cytosol. Phosphatidylserine syntase (n-C16:0), no gene assigned.
- H+ + ps160 → CO2 + pe160 in the cytosol. Phosphatidylserine decarboxylase (n-C16:0), no gene assigned.
- glyc3p + CDP-1,2-dihexadecanoylglycerol → CMP + H+ + pgp160 in the cytosol. Phosphatidylglycerol synthase (n-C16:0), no gene assigned.
- H2O + pgp160 → Orthophosphate + pg160 in the cytosol. phosphatidylglycerol phosphate phosphatase (n-C16:0), no gene assigned.
- glyc3p + Octadecenoyl-ACP (n-C18:1ACP) → ACP + 1-octadec-11-enoyl-sn-glycerol 3-phosphate in the cytosol. glycerol-3-phosphate acyltransferase (C18:1), no gene assigned.
- Octadecenoyl-ACP (n-C18:1ACP) + 1-octadec-11-enoyl-sn-glycerol 3-phosphate → ACP + pa181 in the cytosol. 1-octadec-7-enoyl-sn-glycerol 3-phosphate O-acyltransferase (n-C18:1), no gene assigned.
- glyc3p + Hexadecenoyl-ACP (n-C16:1ACP) → ACP + 1-hexadec-9-enoyl-sn-glycerol 3-phosphate in the cytosol. glycerol-3-phosphate acyltransferase (C16:1), no gene assigned.